THAP8 (THAP domain containing 8)
Signalling relations curated in SPIKE. Organism: Homo sapiens.

- Interacts with: SETDB1 (IP) [PMID 16169070]; DYNLL1 (IP) [PMID 16169070]; TP53 (IP) [PMID 16169070, 16713569]